MNXR192949: oxazoline dehydrogenase

Reaction: patellamide C precursor peptide containing thiazole residues (MNXM1132218) + 2 H2O2 (MNXM732620) = prepatellamide C containing thiazoline residues (MNXM1132219) + 2 O2 (MNXM735438)
Mass and charge balanced.
Compounds:
- patellamide C precursor peptide containing thiazole residues (MNXM1132218; metacycM:CPD-22794), C37H46N8O6S2, charge 0, SMILES CC[C@H](C)[C@@H]1NC(=O)C2=CSC(=N2)[C@H](C)NC(=O)[C@H]2N=C(O[C@@H]2C)[C@H](C(C)C)NC(=O)C2=CSC(=N2)[C@H](CC2=CC=CC=C2)NC(=O)[C@H]2N=C1O[C@@H]2C
- H2O2 (MNXM732620; chebi:16240), H2O2, charge 0, SMILES [H]OO[H]
- prepatellamide C containing thiazoline residues (MNXM1132219; metacycM:CPD-22796), C37H50N8O6S2, charge 0, SMILES CC[C@H](C)[C@@H]1NC(=O)[C@H]2CSC(=N2)[C@H](C)NC(=O)[C@H]2N=C(O[C@@H]2C)[C@H](C(C)C)NC(=O)[C@H]2CSC(=N2)[C@H](CC2=CC=CC=C2)NC(=O)[C@H]2N=C1O[C@@H]2C
- O2 (MNXM735438; chebi:15379), O2, charge 0, SMILES O=O
EC numbers: 1.3.3.16 (oxazoline dehydrogenase)

The same reaction in each source database:
- MetaCyc RXN-21196: prepatellamide C containing thiazoline residues + 2 dioxygen => patellamide C precursor peptide containing thiazole residues + 2 hydrogen peroxide
